Drug: Esmirtazapine maleate (USAN)
KEGG drug D04055

Properties
- Formula: C17H19N3. C4H4O4
- Exact mass: 381.1689
- Mol weight: 381.42

Efficacy
- Hypnotic

Targets
- HTR2A
- HRH1

Pathways of the targets
- Neuroactive ligand-receptor interaction (hsa04080)
- Serotonergic synapse (hsa04726)

Class
- Neuropsychiatric agent
- DG03077  Noradrenergic and specific serotonergic antidepressant (NaSSA)

Classification
- Drug groups > Neuropsychiatric agent > DG03077  Noradrenergic and specific serotonergic antidepressant (NaSSA)
- Target-based classification of drugs > G Protein-coupled receptors > Rhodopsin family > Histamine > HRH1
- Target-based classification of drugs > G Protein-coupled receptors > Rhodopsin family > Serotonin > HTR2A

Comment
- Treatment of moderate to severe vasomotor symptoms associated with menopause, Treatment of primary insomnia

Cross-references
- CAS: 680993-85-5
- PubChem: 47206015
- LigandBox: D04055
